S-Adenosylmethionine
Rattus norvegicus, Comparative Toxicogenomics Database, MeSH D012436

S-Adenosylmethionine results in decreased activity of protein:
- Casp3 (PMID 18571630)
- Cyp2e1 (PMID 15763544)

S-Adenosylmethionine results in increased expression of protein:
- Tf (PMID 18571630)

S-Adenosylmethionine results in decreased expression of mRNA:
- Tfrc (PMID 18571630)

Interactions in context:
- S-Adenosylmethionine inhibits the reaction [Carbon Tetrachloride results in increased expression of COL1A2 mRNA] (PMID 8878782)
- S-Adenosylmethionine inhibits the reaction [CYP2E1 protein results in increased metabolism of 4-nitrophenol] (PMID 15763544)
- S-Adenosylmethionine inhibits the reaction [CYP2E1 protein results in increased metabolism of Dimethylnitrosamine] (PMID 15763544)
- S-Adenosylmethionine inhibits the reaction [CYP2E1 protein results in increased metabolism of Ethanol] (PMID 15763544)
- S-Adenosylmethionine inhibits the reaction [Thioacetamide results in increased expression of IL1B protein] (PMID 19822164)
- S-Adenosylmethionine inhibits the reaction [Thioacetamide results in increased expression of IL6 protein] (PMID 19822164)
- S-Adenosylmethionine inhibits the reaction [[Diethylnitrosamine co-treated with 2-Acetylaminofluorene] results in increased phosphorylation of NFKBIA protein] (PMID 18404532)
- [S-Adenosylmethionine results in increased expression of TF protein] which affects the abundance of Iron (PMID 18571630)
- S-Adenosylmethionine inhibits the reaction [Thioacetamide results in increased expression of TNF protein] (PMID 19822164)

Effects on cell and tissue processes:
- [[Selenium deficiency co-treated with T-2 Toxin] affects amino acid metabolic process] which results in increased abundance of S-Adenosylmethionine, in Heart (PMID 38796086)
- S-Adenosylmethionine results in increased apoptotic DNA fragmentation, in Mesencephalon, Neurons, Cell Line, Transformed (PMID 23441691)
- S-Adenosylmethionine inhibits the reaction [Potassium Chloride deficiency results in increased apoptotic process], in Cerebellar Cortex, Neurons, Cells, Cultured (PMID 9630648)
- S-Adenosylmethionine results in decreased cell population proliferation, in Mesencephalon, Neurons, Cell Line, Transformed (PMID 23441691)
- S-Adenosylmethionine inhibits the reaction [Acrylonitrile results in decreased cellular metabolic process], in Astrocytes, Cells, Cultured (PMID 33486070)
- S-Adenosylmethionine affects glutathione metabolic process, in Liver (PMID 18404532)
- [S-Adenosylmethionine affects glutathione metabolic process] which results in increased abundance of Glutathione, in Liver (PMID 18404532)
- [Niacinamide co-treated with S-Adenosylmethionine co-treated with Hydralazine] inhibits the reaction [[Sucrose co-treated with Orotic Acid] results in increased lipid droplet formation], in Liver (PMID 33408299)
- S-Adenosylmethionine inhibits the reaction [[Diethylnitrosamine co-treated with 2-Acetylaminofluorene] results in increased lipid oxidation], in Liver (PMID 18404532)
- S-Adenosylmethionine inhibits the reaction [[[Diethylnitrosamine co-treated with 2-Acetylaminofluorene] results in increased lipid oxidation] which results in increased abundance of Malondialdehyde], in Liver (PMID 18404532)
- S-Adenosylmethionine inhibits the reaction [Carbon Tetrachloride results in increased membrane lipid catabolic process], in Liver (PMID 8878782)
- [Niacinamide co-treated with S-Adenosylmethionine co-treated with Hydralazine] inhibits the reaction [[Sucrose co-treated with Orotic Acid] results in increased nicotinamide metabolic process], in Liver (PMID 33408299)
- [Niacinamide co-treated with S-Adenosylmethionine co-treated with Hydralazine] inhibits the reaction [[[Sucrose co-treated with Orotic Acid] results in increased nicotinamide metabolic process] which results in decreased abundance of Niacinamide], in Liver (PMID 33408299)
- [Niacinamide co-treated with S-Adenosylmethionine co-treated with Hydralazine] results in increased nicotinamide metabolic process, in Liver (PMID 33408299)
- [[Niacinamide co-treated with S-Adenosylmethionine co-treated with Hydralazine] results in increased nicotinamide metabolic process] which results in increased abundance of N(1)-methylnicotinamide, in Liver (PMID 33408299)
- S-Adenosylmethionine inhibits the reaction [[Diethylnitrosamine co-treated with 2-Acetylaminofluorene] results in increased positive regulation of I-kappaB phosphorylation], in Liver (PMID 18404532)
- S-Adenosylmethionine inhibits the reaction [[Diethylnitrosamine co-treated with 2-Acetylaminofluorene] results in increased positive regulation of NF-kappaB transcription factor activity], in Liver (PMID 18404532)
- S-Adenosylmethionine inhibits the reaction [[Diethylnitrosamine co-treated with 2-Acetylaminofluorene] results in increased positive regulation of NIK/NF-kappaB signaling], in Liver (PMID 18404532)
- S-Adenosylmethionine inhibits the reaction [[[Diethylnitrosamine co-treated with 2-Acetylaminofluorene] results in increased positive regulation of NIK/NF-kappaB signaling] which affects the localization of RELA protein], in Liver (PMID 18404532)
- [sodium arsenate affects S-adenosylmethionine metabolic process] which results in increased abundance of S-Adenosylmethionine, in Liver (PMID 35227329)
- [sodium arsenite affects S-adenosylmethionine metabolic process] which results in increased abundance of S-Adenosylmethionine, in Liver (PMID 35227329)
- [Niacinamide co-treated with S-Adenosylmethionine co-treated with Hydralazine] inhibits the reaction [[Sucrose co-treated with Orotic Acid] results in decreased triglyceride homeostasis], in Liver (PMID 33408299)
- [Niacinamide co-treated with S-Adenosylmethionine co-treated with Hydralazine] inhibits the reaction [[[Sucrose co-treated with Orotic Acid] results in decreased triglyceride homeostasis] which results in increased abundance of Triglycerides], in Liver (PMID 33408299)
